RHEA:23256: adenosylcobyric acid synthase (glutamine-hydrolyzing)

Enzyme classification: EC 6.3.5.10, adenosylcobyric acid synthase (glutamine-hydrolyzing)
Equation: adenosylcob(III)yrinate a,c-diamide + 4 L-glutamine + 4 ATP + 4 H2O = adenosylcob(III)yrate + 4 L-glutamate + 4 ADP + 4 phosphate + 4 H(+)
Participants:
- adenosylcob(III)yrinate a,c-diamide [adenosylcob(III)yrinate a,c-diamide(4−)]: CHEBI:58503; formula C55H68CoN11O15, charge -4; SMILES C/C1=C2/N([Co+]C[C@H]3O[C@@H](n4cnc5c(N)ncnc54)[C@H](O)[C@@H]3O)[C@H]([C@H](CC(=O)[O-])[C@@]2(C)CCC(=O)[O-])[C@]2(C)N=C(/C(C)=C3\N=C(/C=C4\N=C1[C@@H](CCC(=O)[O-])C4(C)C)[C@@H](CCC(=O)[O-])[C@]3(C)CC(N)=O)[C@@H](CCC(=O)[O-])[C@]2(C)CC(N)=O
- 4 x L-glutamine [L-glutamine zwitterion]: CHEBI:58359; formula C5H10N2O3, charge 0; SMILES NC(=O)CC[C@H]([NH3+])C(=O)[O-]
- 4 x ATP [ATP(4−)]: CHEBI:30616; formula C10H12N5O13P3, charge -4; SMILES Nc1ncnc2c1ncn2[C@@H]1O[C@H](COP(=O)([O-])OP(=O)([O-])OP(=O)([O-])[O-])[C@@H](O)[C@H]1O
- 4 x H2O [water]: CHEBI:15377; formula H2O, charge 0; SMILES O
- adenosylcob(III)yrate [adenosylcobyrate]: CHEBI:58504; formula C55H76CoN15O11, charge 0; SMILES CC1=C2N3[C@H]([C@H](CC(N)=O)[C@@]2(C)CCC(=O)[O-])[C@]2(C)[N+]4=C(C(C)=C5[N+]6=C(C=C7[N+](=C1[C@@H](CCC(N)=O)C7(C)C)[Co-2]364C[C@H]1O[C@@H](n3cnc4c(N)ncnc43)[C@H](O)[C@@H]1O)[C@@H](CCC(N)=O)[C@]5(C)CC(N)=O)[C@@H](CCC(N)=O)[C@]2(C)CC(N)=O
- 4 x L-glutamate [L-glutamate(1−)]: CHEBI:29985; formula C5H8NO4, charge -1; SMILES [NH3+][C@@H](CCC(=O)[O-])C(=O)[O-]
- 4 x ADP [ADP(3−)]: CHEBI:456216; formula C10H12N5O10P2, charge -3; SMILES Nc1ncnc2c1ncn2[C@@H]1O[C@H](COP(=O)([O-])OP(=O)([O-])[O-])[C@@H](O)[C@H]1O
- 4 x phosphate [hydrogenphosphate]: CHEBI:43474; formula HO4P, charge -2; SMILES O=P([O-])([O-])O
- 4 x H(+) [hydron]: CHEBI:15378; formula H, charge 1; SMILES [H+]
Reaction SMILES (left to right): C/C1=C2/N([Co+]C[C@H]3O[C@@H](N4/C=N\C5=C4N=CN=C5N)[C@H](O)[C@@H]3O)[C@H]([C@H](CC(=O)[O-])[C@@]2(C)CCC(=O)[O-])[C@]2(C)/N=C(C(/C)=C3\N=C(/C=C4\N=C1[C@@H](CCC(=O)[O-])C4(C)C)[C@@H](CCC(=O)[O-])[C@]3(C)CC(N)=O)\[C@@H](CCC(=O)[O-])[C@]2(C)CC(N)=O.NC(=O)CC[C@H]([NH3+])C(=O)[O-].NC(=O)CC[C@H]([NH3+])C(=O)[O-].NC(=O)CC[C@H]([NH3+])C(=O)[O-].NC(=O)CC[C@H]([NH3+])C(=O)[O-].NC1=NC=NC2=C1N=CN2[C@@H]1O[C@H](COP(=O)([O-])OP(=O)([O-])OP(=O)([O-])[O-])[C@@H](O)[C@H]1O.NC1=NC=NC2=C1N=CN2[C@@H]1O[C@H](COP(=O)([O-])OP(=O)([O-])OP(=O)([O-])[O-])[C@@H](O)[C@H]1O.NC1=NC=NC2=C1N=CN2[C@@H]1O[C@H](COP(=O)([O-])OP(=O)([O-])OP(=O)([O-])[O-])[C@@H](O)[C@H]1O.NC1=NC=NC2=C1N=CN2[C@@H]1O[C@H](COP(=O)([O-])OP(=O)([O-])OP(=O)([O-])[O-])[C@@H](O)[C@H]1O.[H]O[H].[H]O[H].[H]O[H].[H]O[H]>>C/C1=C2/N3[C@H]([C@H](CC(N)=O)[C@@]2(C)CCC(=O)[O-])[C@]2(C)/[N+]4=C(C(/C)=C5\[N+]6=C(/C=C7\[N+](=C1[C@@H](CCC(N)=O)C7(C)C)[Co-2]364C[C@H]1O[C@@H](N3/C=N\C4=C3N=CN=C4N)[C@H](O)[C@@H]1O)[C@@H](CCC(N)=O)[C@]5(C)CC(N)=O)\[C@@H](CCC(N)=O)[C@]2(C)CC(N)=O.[NH3+][C@@H](CCC(=O)[O-])C(=O)[O-].[NH3+][C@@H](CCC(=O)[O-])C(=O)[O-].[NH3+][C@@H](CCC(=O)[O-])C(=O)[O-].[NH3+][C@@H](CCC(=O)[O-])C(=O)[O-].NC1=NC=NC2=C1N=CN2[C@@H]1O[C@H](COP(=O)([O-])OP(=O)([O-])[O-])[C@@H](O)[C@H]1O.NC1=NC=NC2=C1N=CN2[C@@H]1O[C@H](COP(=O)([O-])OP(=O)([O-])[O-])[C@@H](O)[C@H]1O.NC1=NC=NC2=C1N=CN2[C@@H]1O[C@H](COP(=O)([O-])OP(=O)([O-])[O-])[C@@H](O)[C@H]1O.NC1=NC=NC2=C1N=CN2[C@@H]1O[C@H](COP(=O)([O-])OP(=O)([O-])[O-])[C@@H](O)[C@H]1O.O=P([O-])([O-])O.O=P([O-])([O-])O.O=P([O-])([O-])O.O=P([O-])([O-])O.[H+].[H+].[H+].[H+]
Status: approved, chemically balanced.
Gene Ontology function: GO:0051921 adenosylcobyric acid synthase (glutamine-hydrolyzing) activity
Cross-references: MetaCyc R345-RXN; KEGG R05225

Literature: PMID:12195810, PMID:1917839
